Proposed signaling pathway by which FSH promotes the PKA-dependent phosphorylation of YB-1 on Ser102 to enhance expression of select FSH target genes
Extracellular Signal-regulated Kinase (ERK)-dependent Phosphorylation of Y-Box-binding Protein 1 (YB-1) Enhances Gene Expression in Granulosa Cells in Response to Follicle-stimulating Hormone (FSH). Elyse M. Donaubauer, et al. J Biol Chem. 2016 Jun 3;291(23):12145-12160. PMC4933265, FIGURE 1

Proposed signaling pathway by which FSH promotes the PKA-dependent phosphorylation of YB-1 on Ser102 to enhance expression of select FSH target genes. Results support the schematic model in which FSH via PKA and ERK leads to an increase in phosphorylation of YB-1 on Ser102. This increase in YB-1 phosphorylation on Ser102 is dependent on ERK activation of RSK-2. RSK-2 appears to enhance phosphorylation of YB-1 on Ser102 primarily by inactivating PP1. YB-1 phosphorylated on Ser102 is necessary for FSH-dependent induction of target genes. IRS1 refers to insulin receptor substrate 1. Sites of actions of various inhibitors are indicated.

Automatic matches of the figure's words to Homo sapiens gene names (unchecked): PRKACB, AKT1, PIK3R3, PIK3CB, AKT3, PIK3CG, IRS1, AKT2, MAPK1, FSHB, PIK3CA, PKIB, PRKAR1A, PIK3CD, MAPK3, CGA, PIK3R6, PRKACA, PIK3R4, PKIG, PRKAR1B, PIK3R5, PRKAR2A, PRKACG, PKIA, PRKAR2B
